Relations of Homo sapiens 4-Oxo-9-cis-retinoyl-beta-glucuronide in Recon X, through Pathway Commons
Pathway Commons derived these pairs by rule from the database's reactions. Any PMIDs belong to those reactions, and may not test the pair.

4-Oxo-9-cis-retinoyl-beta-glucuronide is produced from UDP-alpha-D-glucuronate(3-) [PMID 8295481].